Relations of Homo sapiens CHDH in Recon X, through Pathway Commons
These relations were computed from reaction records, so a cited paper may support only one of the underlying steps.

CHDH catalyses a step that follows the step catalysed by ACADL [PMID 1047780, 8973539, 9469587, 9819701, 10407780, 11135616 and 2 more]; ACADM [PMID 1047780, 8973539, 9469587, 9819701, 10407780, 11135616 and 1 more]; ACADSB [PMID 1047780, 8973539, 9469587, 9819701, 10407780, 11135616 and 1 more]; ACOX1 [PMID 1047780, 8973539, 10407780, 11135616, 11356167, 15321791]; ETFA [PMID 3170610, 7601336, 15321791]; ETFB [PMID 3170610, 7601336, 15321791]; PLD1 [PMID 8530346, 11481335, 15321791, 20359546, 23906661]; SDHA [PMID 6945861, 15321791]; SDHB [PMID 6945861, 15321791]; SDHC [PMID 6945861, 15321791]; SDHD [PMID 6945861, 15321791].
CHDH controls consumption of FAD [PMID 15321791]; choline [PMID 12951056, 14429690, 15321791, 23906661].
CHDH controls production of betaine aldehyde [PMID 12951056, 14429690, 15321791, 23906661].